A biosynthetic gene cluster
Organism: Streptomyces  qinglanensis  CGMCC 4.6825 (NCBI taxon 943816)
Biosynthetic class: NRPS, Type I; PKS, Type I
Locus: NZ_FOGO01000010.1, positions 38930-122339. Evidence linking the locus to the compound: Knock-out studies [PMID 38304063, doi:10.1016/j.synbio.2024.01.005]
Annotation: completeness complete, quality high, entry retired (Missing compound name).

References: PMID 38304063, doi:10.1016/j.synbio.2024.01.005

This cluster makes  (MIBiG BGC0002960).

